Mithramycin biosynthetic gene cluster (DoBISCUIT) (part 2 of 3)

Organism: Streptomyces argillaceus; strain ATCC 12956

- mtmK (Mith_00150, X89899 17923-19149, +): polyketide synthase chain length factor subunit. type II PKS; 1.1 PKS
  domain order (lower case is inactive): CLF
  PMID 8654997: Characterization of Streptomyces argillaceus genes encoding a polyketide synthase involved in the biosynthesis of the antitumor mithramycin. (Gene. , 1996) Curator's comment: Streptomyces argillaceus ATCC 12956での5.3kb fragmentのシークエンスから6ORFsを同定。 この領域の2カ所の挿入不活化実験により、mithramycin生合成への関与を確認している。 mithramycin生合成は、type II PKSがコードする遺伝子の典型的なセットに関与する。 mtmK(408aa): CLF mtmPのC末とmtmKのN末を含むfragmentがAm(R) cassetteで置換されると、mithramycin非産生となることが確認されている。 Related Reference ACC Q54496 NITE Nogl_00380 PmId PMID 8668120: A gene cluster involved in nogalamycin biosynthesis from Streptomyces nogalater: sequence analysis and complementation of early-block mutations in the anthracycline pathway. (Mol Gen Genet. , 1996) Curator's comment: Blast 11th, id66%, 1e-134 Streptomyces nogalater_snoa2 Snoa2 [DoBISCUIT]polyketide synthase chain length factor subunit S. nogalaterのanthracycline生合成gene clusterを解析。 11kb領域に11ORFs(snoEDCBA123XYZ)が同定されている。 sno2: CLF aclacinomycin生合成がブロックされたS.galilaeus mutantsの相補によりminimal PKSを確認している。 ACC Q54174 NITE Urd_00130 PmId PMID 7592377: Cloning and characterization of a polyketide synthase gene from Streptomyces fradiae Tu2717, which carries the genes for biosynthesis of the angucycline antibiotic urdamycin A and a gene probably involved in its oxygenation. (J Bacteriol. , 1995) Curator's comment: Blast 9th, id63%, 1e-135 Streptomyces fradiae_urdB Putative chain length determinant urdEFABCDを含むcosmid purd8をS.lividans TK24へ導入すると、urdamycin抵抗性を獲得。 urdamycin産生株S.fradiae T
- mtmS (Mith_00160, X89899 19209-19466, +): polyketide synthase acyl carrier protein subunit. type II PKS; 1.1 PKS
  domain order (lower case is inactive): ACP
  PMID 8654997: Characterization of Streptomyces argillaceus genes encoding a polyketide synthase involved in the biosynthesis of the antitumor mithramycin. (Gene. , 1996) Curator's comment: Streptomyces argillaceus ATCC 12956での5.3kb fragmentのシークエンスから6ORFsを同定。 この領域の2カ所の挿入不活化実験により、mithramycin生合成への関与を確認している。 mithramycin生合成は、type II PKSがコードする遺伝子の典型的なセットに関与する。 mtmS(85aa): ACP 配列解析のみ。 Related Reference ACC Q9X463 NITE Naphcy_00030 PmId PMID 10206788: Isolation and characterization of the naphthocyclinone gene cluster from Streptomyces arenae DSM 40737 and heterologous expression of the polyketide synthase genes. (Gene. , 1999) Curator's comment: Blast 6th, id47%, 1e-12 Streptomyces arenae_ncnC Acyl carrier protein NcnC: PKS acyl carrier protein minimal PKS ACPとして異種性発現実験に使用している。 ACC Q9F6C8 NITE R1128_00140 PmId PMID 11732905: In vitro reconstitution and analysis of the chain initiating enzymes of the R1128 polyketide synthase. (Biochemistry. , 2001) PMID 12767243: Ketosynthases in the initiation and elongation modules of aromatic polyketide synthases have orthogonal acyl carrier protein specificity. (Biochemistry. , 2003) Curator's comment: Blast 33rd, id47%, 1e-08 Streptomyces sp. R1128_zhuN Acyl carrier protein -- [PMID: 11732905](2001) abstract R1128 gene clusterにCPが2つあることに関する分子的ロジックを検証するため、apo-ZhuG or apo-ZhuNの存在下で、ZhuHが触媒するbeta-ketopentanoyl-ACP形成の抑制を定量化。 両apo-proteinsは同程度のinhibitorsであったので、これらはchain initiationの際に互換的に使用されうる。 -- [PMID: 12767243](2003) ・2 priming KSs = ZhuH, FrenI 
- mtmTI (Mith_00170, X89899 19497-20261, +): putative oxidoreductase. 5.1 general function
  PMID 10102355: Analysis of two chromosomal regions adjacent to genes for a type II polyketide synthase involved in the biosynthesis of the antitumor polyketide mithramycin in Streptomyces argillaceus. (Mol Gen Genet. , 1999) Curator's comment: mithramycin PKSの上流・下流に位置する2つの染色体領域のクローニング、シークエンスから、8genesを同定。 mtmTI はPKSの下流領域に含まれる。 ChcA, DnrEといったpolyketide ketoreductaseに似ている。 MtmTI, MtmTII and MtmTIII はshort-chain dehydrogenase/reductase protein family (SDR)に属するreductasesに似ている。 MtmTII and MtmTIII はconserved tyrosine/lysine regionを含み、MtmTI も両AAを含むが正確に同じ位置ではないので不活性であると示唆された。しかし、MtmTI に最も似ているChcAは活性があることが示されているreductaseである。 提唱経路への割当はされていない。 Related Reference ACC P95727 PmId PMID 1597409: Purification and characterization of a novel enoyl coenzyme A reductase from Streptomyces collinus. (J Bacteriol. , 1992) PMID 8955309: Cloning and characterization of the gene encoding 1-cyclohexenylcarbonyl coenzyme A reductase from Streptomyces collinus. (J Bacteriol. , 1996) PMID 10973220: Identification of a cyclohexylcarbonyl CoA biosynthetic gene cluster and application in the production of doramectin. (Nat Biotechnol. , 2000) Curator's comment: Blast 15th, id40%, 6e-34 Streptomyces collinus_chcA 1-cyclohexenylcarbonyl CoA reductase --- [PMID: 1597409](1992) 酵素を分離して活性測定。 --- [PMID: 8955309](1996) E.coliで異種性発現したS. collinus chcAを分離して活性測定。 vitroでcyclohexanecarboxylic acidの形成に関与する3つの還元ステップを触媒する。 S. collinus chcA deletion mutantは、ChcA activityと、cyclohexanecarboxylic acid または ansatrieninを合成する能力を失った。 
- mtmOI (Mith_00180, X89899 20265-21575, +): putative oxidoreductase. 5.1 general function
  PMID 10102355: Analysis of two chromosomal regions adjacent to genes for a type II polyketide synthase involved in the biosynthesis of the antitumor polyketide mithramycin in Streptomyces argillaceus. (Mol Gen Genet. , 1999) Curator's comment: mithramycin PKSの上流・下流に位置する2つの染色体領域のクローニング、シークエンスから、8genesを同定。 mtmOI はPKSの下流領域に含まれる。 MtmOI はMtmOII のようにhydroxylases and oxygenasesに似ている。 遺伝子置換によるmtmOI 不活化mutantでもmithramycin産生がみられたので、mtmOI 産物はmithramycin生合成に必須ではない。 --- 【参考】[PMID: 16856198](2006) mtmOII 不活化株の産物同定論文。 早期段階の生合成経路を提唱しており、MtmOI には3環形成後のalpha-oxidationが割り当てられている。この割り当ては、たぶん、と言っており、実験的確認はされていない。 Related Reference ACC Q3S8R0 NITE Oxtet_00060 PmId PMID 16597959: Engineered biosynthesis of a novel amidated polyketide, using the malonamyl-specific initiation module from the oxytetracycline polyketide synthase. (Appl Environ Microbiol. , 2006) PMID 18422316: Identifying the minimal enzymes required for anhydrotetracycline biosynthesis. (J Am Chem Soc. , 2008) PMID 19472250: Identification of OxyE as an ancillary oxygenase during tetracycline biosynthesis. (Chembiochem. , 2009) Curator's comment: Blast 6th, id51%, 1e-102 Streptomyces rimosus_oxyE OxyE [DoBISCUIT]C-4 hydroxylase --- [PMID:16597959](2006) oxytetracycline gene clusterのシークエンス、配列解析。 resistance genes otrAとotrBの間に全21genesを同定。 わかりやすくするため、gene namesがotc → oxyに変更され、振り直されている。 oxyE (otcY1-5): Oxygenase OxyE, OxyL, OxyG, and OxyS (OtcC)はそれぞれMtmOI, MtmOII, MtmOIII, and MtmOIVにとても似ているので、oxy and mtm gene clustersは進化的に近く関係する。 機能的実験はなし
- mtmY (Mith_00190, X89899 21579-22352, +): putative cyclase. 2nd and 3rd ring; 3.4 other modification
  PMID 10102355: Analysis of two chromosomal regions adjacent to genes for a type II polyketide synthase involved in the biosynthesis of the antitumor polyketide mithramycin in Streptomyces argillaceus. (Mol Gen Genet. , 1999) Curator's comment: mithramycin PKSの上流・下流に位置する2つの染色体領域のクローニング、シークエンスから、8genesを同定。mtmY はPKSの下流領域に含まれる。 MtmY proteinはanthracycline生合成に関与するDpsYに似ていることから、mithramycin生合成においてcyclaseとして働くことを提唱している。 Related Reference ACC Q9L4U2 NITE Acla_00250 PmId PMID 12715874: Studies on a second and third ring cyclization in anthracycline biosynthesis. (J Antibiot (Tokyo). , 2003) Curator's comment: Blast 2nd, id70%, 2e-99 Streptomyces galilaeus_aknW Putative cyclase 異種性遺伝子発現によるanthracycline生合成での2nd and 3rd ring cyclizationの研究に焦点を合わせた論文。 cyclase gene_dpsYにpoint mutationがあるanthracycline非産生Streptomyces peucetius mutant D2は、putative cyclase gene S. galilaeus_aknWまたはS. nogalater_snoaMを含んだplasmidで相補され、daunomycinsを産生した。 ACC O68500 NITE Adria_00160 PmId PMID 9573189: The Streptomyces peucetius dpsY and dnrX genes govern early and late steps of daunorubicin and doxorubicin biosynthesis. (J Bacteriol. , 1998) PMID 10419974: The Streptomyces peucetius dpsC gene determines the choice of starter unit in biosynthesis of the daunorubicin polyketide. (J Bacteriol. , 1999) Curator's comment: Blast 8th, id68%, 3e-95 Streptomyces peucetius_dpsY Polyketide cyclase -- [PMID: 9573189](1998) daunorubicin(DNR),doxorubicin(DXR)生合成に関与。mutantが別の変換体であるUWM5を蓄積することから、合成系初期の12-deoxyaklanonic acid(aklanonic
- mtmTIII (Mith_00200, X89899 23168-22425, -): 4'-keto-D-mycarose C-4' ketoreductase. D-mycarose; 2.3 modification addition of sugar moiety
  PMID 10102355: Analysis of two chromosomal regions adjacent to genes for a type II polyketide synthase involved in the biosynthesis of the antitumor polyketide mithramycin in Streptomyces argillaceus. (Mol Gen Genet. , 1999) PMID 11853433: Ketopremithramycins and ketomithramycins, four new aureolic acid-type compounds obtained upon inactivation of two genes involved in the biosynthesis of the deoxysugar moieties of the antitumor drug mithramycin by Streptomyces argillaceus, reveal novel insights into post-PKS tailoring steps of the mithramycin biosynthetic pathway. (J Am Chem Soc. , 2002) PMID 22997042: Cooperation of two bifunctional enzymes in the biosynthesis and attachment of deoxysugars of the antitumor antibiotic mithramycin. (Angew Chem Int Ed Engl. , 2012) Curator's comment: [PMID: 10102355](1999) mithramycin PKSの上流・下流に位置する2つの染色体領域のクローニング、シークエンスから、8genesを同定。 mtmTIII はPKSの下流領域に含まれる。他の3genesとは逆向き。 aklaviketone → aklavinone への還元を担うaklaviketone ketoreductasesに最も相同性あり。 mithramycin生合成中間体であるpremithramycinoneはaklaviketoneと同じ相対位置にketo基を持つが、これまでにわかっているmithramycin中間体でこのC-1 keto基は還元されずに保たれているので、MtmTIII の活動の場ではないようだ。このCは4th ringが開環されるときのdecarboxylationで失われるために還元されない。 --- [PMID: 11853433](2002) mtmC and mtmTIII の役割を調査。 mtmTIII の不活化は4E-ketomithramycinの蓄積をもたらし、このketoreductaseがD-mycarose moietyの4-ketoreductionを担うことが示された。 また、配列解析でMtmTIII はpolyketide aglycone生合成に関与したketoreductasesに似ており、deoxysugar生合成に関連したものとはわずかに弱い類似性しかないことから、4-ketosugarがaglyconeに結合されてから還元されると提唱している。 --- [PMID:22997042](
- mtmC (Mith_00210, X89899 24436-23171, -): NADPH-dependent dTDP-4-keto-2,6-dideoxy-D-glucose C-4 ketoreductase/SAM-dependent dTDP-4-keto-2,6-dideoxy-D-glucose C-3 C-methyltransferase NADPH-dependent dTDP-4-keto-D-olivose C-4 ketoreductase/SAM-dependent dTDP-4-keto-D-olivose C-3 C-methyltransferase. D-olivose D-mycarose; 2.3 modification addition of sugar moiety
  PMID 11254130: The mtmVUC genes of the mithramycin gene cluster in Streptomyces argillaceus are involved in the biosynthesis of the sugar moieties. (Mol Gen Genet. , 2001) PMID 11853433: Ketopremithramycins and ketomithramycins, four new aureolic acid-type compounds obtained upon inactivation of two genes involved in the biosynthesis of the deoxysugar moieties of the antitumor drug mithramycin by Streptomyces argillaceus, reveal novel insights into post-PKS tailoring steps of the mithramycin biosynthetic pathway. (J Am Chem Soc. , 2002) PMID 21960454: Investigating Mithramycin deoxysugar biosynthesis: enzymatic total synthesis of TDP-D-olivose. (Chembiochem. , 2011) PMID 22997042: Cooperation of two bifunctional enzymes in the biosynthesis and attachment of deoxysugars of the antitumor antibiotic mithramycin. (Angew Chem Int Ed Engl. , 2012) PMID 25587924: Structural insight into MtmC, a bifunctional ketoreductase-methyltransferase involved in the assembly of the mithramycin trisaccharide chain. (Biochemistry. , 2015) Curator's comment: [PMID:11254130](2001) Streptornyces argillaceus ATCC 12956 cosmid clone cosAR3から3852bpのDNA領域をシークエンスしたところ、mtmV, mtmU, mtmCの3ORFsが見つかった。 mtmCの推定産物 (1266bp, 421aa, Mr45796)は、配列解析からD-mycaroseに関与するC-3 methyltransferaseをコードすると想定された。 mtmC不活化mutant産物はどれもD-mycaroseを含まず機能提唱に一致するが、さらにlower saccharide鎖D-olivose部分のC-4でketo基を含んでいる。これがpolar effectsのせいではないことが確認されたため、mtmCは3-C-methyltransferase活性に加えて、D-olivose生合成でのC-4 keto基の還元を担うretoreductase活性をコードしうると示唆される。 --
- mtmU (Mith_00220, X89899 25452-24466, -): NDP-hexose C-4 ketoreductase. D-oliose; 2.3 modification addition of sugar moiety
  PMID 11254130: The mtmVUC genes of the mithramycin gene cluster in Streptomyces argillaceus are involved in the biosynthesis of the sugar moieties. (Mol Gen Genet. , 2001) Curator's comment: Streptornyces argillaceus ATCC 12956 cosmid clone cosAR3から3852bpのDNA領域をシークエンスしたところ、mtmV, mtmU, mtmCの3ORFsが見つかった。 mtmU (987nt, 328aa, Mr34891)は、配列解析から3-reductaseをコードすると考えられた。これを検証するために作成されたmtmU(-) mutantは、糖鎖付加のない中間体premithramycinoneと、C-12a-Oでtrisaccharideの1st sugar D-olivoseのみを含むpremithramycin A1を蓄積。よってMtmUの機能はD-olivoseには影響しないが、trisaccharide 2nd sugar D-olioseの生合成をブロックする。D-olivoseとD-olioseの違いは4-keto基の立体配置だけなので、mtmUはD-oliose生合成に特異的に関与する4-ketoreductaseをコードすると想定された。 mtmU(-) mutantはermEpの調節下にあるmtmU(pLP2)で相補されるため、polar effectはない。また、pLP2はL-daunosamine生合成でC4 keto基還元を担うreductaseをコードするdnmVのmutantも相補した。
- mtmV (Mith_00230, X89899 26918-25458, -): putative dTDP-4-keto-6-deoxy-D-glucose 2,3-dehydratase. D-olivose D-oliose D-mycarose; 2.3 modification addition of sugar moiety
  PMID 11254130: The mtmVUC genes of the mithramycin gene cluster in Streptomyces argillaceus are involved in the biosynthesis of the sugar moieties. (Mol Gen Genet. , 2001) Curator's comment: Streptornyces argillaceus ATCC 12956 cosmid clone cosAR3から3852bpのDNA領域をシークエンスしたところ、mtmV, mtmU, mtmCの3ORFsが見つかった。 mtmVの推定産物 (1461nt, 486aa, Mr53684)は、配列解析からdTDP-4-keto-6-deoxy-2,3-dehydraseであると推定された。 これを確認するためにmtmVのほとんどを削除・置換したmutantを作成。このmutantはmithramycin非産生で、糖鎖付加のない中間体premithramycinoneを蓄積。mtmVで相補するとmithramycin産生は回復。 したがって、mtmVはmithramycinに含まれる3つの糖(D-olivose, D-oliose and D-mycarose)の生合成に共通するステップを触媒する2,3-dehydrataseをコードすることが提案される。 Related Reference ACC B3TMP2 PmId PMID 17985890: Elucidation of the kijanimicin gene cluster: insights into the biosynthesis of spirotetronate antibiotics and nitrosugars. (J Am Chem Soc. , 2007) Curator's comment: Blast 5th, id52%, 1e-136 Actinomadura kijaniata_KijB1 Sugar 2,3-dehydratase 2,3-dehydratase活性を確認するため、KijB1とdTDP-4-keto-6-deoxy-D-glucoseを反応させると、予測されたdTDP-3,4-diketo-2,6-dideoxy-D-glucoseは観察されなかったが、その分解産物であるmaltolが検出された。この結果は2,3-dehydrataseとしてのKijB1の役割の証拠となった。 KijB1より容易に産生されるTylX3を代わりに用いて、dTDP-4-keto-6-deoxy-D-glucoseをTylX3, KijD10, and NADPHで2steps連続反応させるとdTDP-4-keto-2,6-dideoxy-D-glucoseが形成された。よってKijD10は3-ketoreductaseである。 ACC Q9ALN6 NITE Spino_00070 PmId PMID 18345667: In vitro characterization of the enzymes involved in TDP-D-forosamine biosynthesis in the spinosyn pathway of Saccharopolyspora spinosa. (J Am Chem Soc. , 2008) Curator's comment: Bl
- mtmW (Mith_00240, X89899 27067-28047, +): putative C-4' ketoreductase. 3.3 modification reduction
  PMID 12733914: Mithramycin SK, a novel antitumor drug with improved therapeutic index, mithramycin SA, and demycarosyl-mithramycin SK: three new products generated in the mithramycin producer Streptomyces argillaceus through combinatorial biosynthesis. (J Am Chem Soc. , 2003) PMID 16571899: Novel GC-rich DNA-binding compound produced by a genetically engineered mutant of the mithramycin producer Streptomyces argillaceus exhibits improved transcriptional repressor activity: implications for cancer therapy. (Nucleic Acids Res. , 2006) Curator's comment: [PMID:12733914](2003) abstract mithramycin生合成の最終ステップにおいて、C-3 pentyl側鎖のketo基はketoreductase MtmWによって二級アルコールへと還元されると提唱された。 mtmW不活化mutantは3つの新規mithramycin類似体を蓄積。これらはmithramycinより短くて構造の異なるC-3側鎖を有することから、MtmWの提唱される役割は間接的に確認された。 主要蓄積物mithramycin SKはmithramycinと比べて改善された治療係数を示した。 --- [PMID:16571899](2006) 上記論文と同じmtmW mutantから、抽出条件を変更して新規産物mithramycin SDKを分離。 mithramycin SKに似ているが、C-3側鎖のC-2'にOH基ではなくketo基を含む。 ketoreductase MtmW がないとmithramycin SK and SDKをもたらす短いC-3側鎖の再編成について、formic acid(SK) or formaldehyde(SDK)の除去による経路を提唱している。 上記論文で13C取り込み実験が行われ、C-3'がSKの形成の際に切りとられたことが証明されているとの引用記載あり。 mithramycin SDKの生物活性についての調査のほうがメインの報告。 Related Reference ACC Q70J78 NITE Chro_00200 PmId PMID 15112992: Biosynthesis of the antitumor chromomycin A3 in Streptomyces griseus: analysis of the gene cluster and rational design of novel chromomycin analogs. (Chem Biol. , 2004) Curator's comment: Blast 2nd, id64%, 1e-105 Streptomyces griseus subsp. griseus_cmmWI Side-c